light-harvesting complex 1 alpha chain
KEGG ortholog K08926
Symbol: pufA

## Pathways
* Two-component system (map02020)

## Functional classification
* KEGG Orthology (KO) > Brite Hierarchies > Protein families: metabolism > Photosynthesis proteins
* Photosynthesis proteins > Anoxygenic photosystem > Purple bacteria - Photosystem II related [OT] > RC-LH1 complex
